Reaction: 1-arachidonoyl-sn-glycero-3-phosphoethanolamine (MNXM32717) [side 1] = 1-arachidonoyl-sn-glycero-3-phosphoethanolamine (MNXM32717) [side 2]
Mass and charge balanced. Transport between compartments.
Compounds:
- 1-arachidonoyl-sn-glycero-3-phosphoethanolamine (MNXM32717; chebi:64395), C25H44NO7P, charge 0, SMILES CCCCC/C=C\C/C=C\C/C=C\C/C=C\CCCC(=O)OC[C@@H](O)COP(=O)(O)OCCN

The same reaction in each source database:
- BiGG: 1-Arachidonoyl-Sn-Glycero-3-Phosphoethanolamine [model boundary] = 1-Arachidonoyl-Sn-Glycero-3-Phosphoethanolamine [extracellular]
- BiGG: 1-Arachidonoyl-Sn-Glycero-3-Phosphoethanolamine [cytosol] = 1-Arachidonoyl-Sn-Glycero-3-Phosphoethanolamine [extracellular]
- VMH: 1-Arachidonoyl-Sn-Glycero-3-Phosphoethanolamine [extracellular] => 1-Arachidonoyl-Sn-Glycero-3-Phosphoethanolamine [cytosol]

Names: Exchange of 1-Arachidonoyl-Sn-Glycero-3-Phosphoethanolamine; Transport of 1-Arachidonoyl-Sn-Glycero-3-Phosphoethanolamine, Vescicular

Source identifiers: BiGG EX_pear_hs_e, BiGG PEAR_HSt1e, VMH PEAR_HSt1e
MetaNetX MNXR157004
